allose
Homo sapiens, Comparative Toxicogenomics Database, MeSH C002055

Allose results in decreased expression of mRNA:
- CCNA2, CCND1, CCNE1 (PMID 18930000)

Allose results in increased expression of protein:
- CDKN1B, TP53, TXNIP (PMID 18930000)

Allose results in increased expression of mRNA:
- TP53, TXNIP (PMID 18930000)

Interactions in context:
- [allose co-treated with Fluorouracil] results in decreased expression of CCND1 protein (PMID 18930000)
- Fluorouracil promotes the reaction [allose results in decreased expression of CCND1 mRNA] (PMID 18930000)
- Fluorouracil promotes the reaction [allose results in increased expression of TP53 protein] (PMID 18930000)
- [allose co-treated with Fluorouracil] results in increased expression of TXNIP protein (PMID 18930000)
- Fluorouracil promotes the reaction [allose results in increased expression of TXNIP mRNA] (PMID 18930000)
